panaxatriol
Homo sapiens, Comparative Toxicogenomics Database, MeSH C004563

Panaxatriol affects the activity of protein:
- KCNH2 (PMID 15842772)

Effects on cell and tissue processes:
- calphostin C inhibits the reaction [panaxatriol results in decreased cell-cell signaling], in Human Umbilical Vein Endothelial Cells, Cell Line (PMID 11488454)
- Genistein inhibits the reaction [panaxatriol results in decreased cell-cell signaling], in Human Umbilical Vein Endothelial Cells, Cell Line (PMID 11488454)
- panaxatriol results in decreased cell-cell signaling, in Human Umbilical Vein Endothelial Cells, Cell Line (PMID 11488454)
